Kinetic measurements of one enzymatic reaction
Cavia porcellus: carbonyl reductase (NADPH) (EC 1.1.1.184). Source: Purification and characterization of a novel pyrazole-sensitive carbonyl reductase in guinea pig lung (PMID 6753749).
  - forward direction; tissue lung; rate law Michaelis-Menten; pH 6, 25 °C; Vmax 0.0001473 katal g^-1, Km(Pyridine-4-aldehyde) 2e-06 M, concentration(NADPH) 8e-05 M
Cryptococcus flavus: aldehyde reductase (EC 1.1.1.21).
  - forward direction; rate law Michaelis-Menten; recombinant; pH 7, 25 °C; kcat/Km(Pyridine-4-aldehyde) 2.4e+05 M^-1 s^-1, concentration(NADPH) 0.00022 M, Km(Pyridine-4-aldehyde) 7.5e-05 M, kcat 17.9 s^-1
Gallus gallus: carbonyl reductase (NADPH) (EC 1.1.1.184).
  - forward direction; rate law Michaelis-Menten; pH 6.3, 25 °C; Km(Pyridine-4-aldehyde) 0.0091 M, concentration(NADPH) 8e-05 M, Vmax 0.000355 katal g^-1, Vmax/Km(Pyridine-4-aldehyde) 0.039 katal M^-1 g^-1
  - forward direction; rate law Michaelis-Menten; pH 7.2, 25 °C; concentration(NADPH) 8e-05 M, Vmax/Km(Pyridine-4-aldehyde) 0.1048 katal M^-1 g^-1, Vmax 0.0002183 katal g^-1, Km(Pyridine-4-aldehyde) 0.0021 M
Gallus gallus: carbonyl reductase (NADPH) (EC 1.1.1.184). Source: Isolation of proteins with carbonyl reductase activity and prostaglandin-9-ketoreductase activity from chicken kidney (PMID 6761337).
  - forward direction; tissue kidney; rate law Michaelis-Menten; pH 6.3, 25 °C; Km(Pyridine-4-aldehyde) 0.01 M, Vmax/Km(Pyridine-4-aldehyde) 0.0325 katal M^-1 g^-1, Vmax 0.0003283 katal g^-1, concentration(NADPH) 8e-05 M
  - forward direction; tissue kidney; rate law Michaelis-Menten; pH 7.2, 25 °C; Vmax 0.0001833 katal g^-1, Km(Pyridine-4-aldehyde) 0.0029 M, Vmax/Km(Pyridine-4-aldehyde) 0.064 katal M^-1 g^-1, concentration(NADPH) 8e-05 M
Gallus gallus: alcohol dehydrogenase (NADP+) (EC 1.1.1.2). Source: Isolation and characterization of multiforms of aldehyde reductase in chicken kidney (PMID 6343086).
  - forward direction; tissue kidney; rate law Michaelis-Menten; pH 6, 25 °C; Vmax 0.0003283 mol s^-1 g^-1, concentration(NADPH) 8e-05 M, Km(Pyridine-4-aldehyde) 0.004 M
  - forward direction; tissue kidney; rate law Michaelis-Menten; pH 6, 25 °C; concentration(Pyridine-4-aldehyde) 0.011 M, concentration(NADPH) 0 to 8e-05 M, Vmax 0.0003283 mol s^-1 g^-1, Km(NADPH) 3e-06 M
  - forward direction; tissue kidney; rate law Michaelis-Menten; pH 6, 25 °C; concentration(NADPH) 8e-05 M, Km(Pyridine-4-aldehyde) 6.2e-05 M, Vmax 9.767e-05 mol s^-1 g^-1
  - forward direction; tissue kidney; rate law Michaelis-Menten; pH 6, 25 °C; concentration(Pyridine-4-aldehyde) 0.011 M, Vmax 9.767e-05 mol s^-1 g^-1, concentration(NADPH) 0 to 8e-05 M, Km(NADPH) 2e-06 M
  - forward direction; tissue kidney; rate law Michaelis-Menten; pH 6, 25 °C; Vmax 0.0003317 mol s^-1 g^-1, Km(Pyridine-4-aldehyde) 0.0052 M, concentration(NADPH) 8e-05 M
  - forward direction; tissue kidney; rate law Michaelis-Menten; pH 6, 25 °C; Km(NADPH) 3e-06 M, concentration(NADPH) 0 to 8e-05 M, Vmax 0.0003317 mol s^-1 g^-1, concentration(Pyridine-4-aldehyde) 0.011 M
  - forward direction; tissue kidney; inhibited by 2-Carboxybenzaldehyde; rate law Inhibition; pH 6, 25 °C; concentration(NADPH) 8e-05 M, Vmax 0.0003283 mol s^-1 g^-1, IC50(2-Carboxybenzaldehyde) 0.0005 M, Km(Pyridine-4-aldehyde) 0.004 M
  - forward direction; tissue kidney; inhibited by 2-Carboxybenzaldehyde; rate law Inhibition; pH 6, 25 °C; concentration(NADPH) 8e-05 M, Vmax 0.0003317 mol s^-1 g^-1, Km(Pyridine-4-aldehyde) 0.0052 M, IC50(2-Carboxybenzaldehyde) 0.0005 M
Gallus gallus: aldehyde reductase (EC 1.1.1.21). Source: Isolation and characterization of multiforms of aldehyde reductase in chicken kidney (PMID 6343086).
  - forward direction; tissue kidney; rate law Michaelis-Menten; pH 6, 25 °C; Km(Pyridine-4-aldehyde) 0.0094 M, Vmax 0.0002117 mol s^-1 g^-1, concentration(NADPH) 8e-05 M
  - forward direction; tissue kidney; rate law Michaelis-Menten; pH 6, 25 °C; concentration(Pyridine-4-aldehyde) 0.011 M, Km(NADPH) 2e-06 M, Vmax 0.0002117 mol s^-1 g^-1, concentration(NADPH) 0 to 8e-05 M
  - forward direction; tissue kidney; rate law Michaelis-Menten; pH 6, 25 °C; Km(Pyridine-4-aldehyde) 0.0091 M, concentration(NADPH) 8e-05 M, Vmax 0.0002117 mol s^-1 g^-1
  - forward direction; tissue kidney; rate law Michaelis-Menten; pH 6, 25 °C; Km(NADPH) 2e-06 M, Vmax 0.0002117 mol s^-1 g^-1, concentration(Pyridine-4-aldehyde) 0.011 M, concentration(NADPH) 0 to 8e-05 M
Homo sapiens: carbonyl reductase (NADPH) (EC 1.1.1.184), CBR3 (O75828). Source: Carbonyl reductase from human testis: purification and comparison with carbonyl reductase from human brain and rat testis (PMID 1540623).
  - forward direction; tissue testis; rate law Michaelis-Menten; 30 °C; concentration(NADPH) 0.0001 M, Km(Pyridine-4-aldehyde) 0.002 M
  - forward direction; tissue testis; rate law Michaelis-Menten; 30 °C; Km(Pyridine-4-aldehyde) 0.00049 M, concentration(NADPH) 0.0001 M
  - forward direction; tissue testis; rate law Michaelis-Menten; 30 °C; Km(Pyridine-4-aldehyde) 0.00071 M, concentration(NADPH) 0.0001 M
  - forward direction; tissue brain; rate law Michaelis-Menten; 30 °C; Km(Pyridine-4-aldehyde) 0.0028 M, concentration(NADPH) 0.0001 M
  - forward direction; tissue brain; rate law Michaelis-Menten; 30 °C; concentration(NADPH) 0.0001 M, Km(Pyridine-4-aldehyde) 0.0012 M
  - forward direction; tissue brain; rate law Michaelis-Menten; 30 °C; concentration(NADPH) 0.0001 M, Km(Pyridine-4-aldehyde) 0.0013 M
Homo sapiens: carbonyl reductase (NADPH) (EC 1.1.1.184), CBR1 (P16152). Source: Expression, crystallization and preliminary crystallographic analysis of human carbonyl reductase (PMID 7990149).
  - forward direction; tissue placenta; rate law Michaelis-Menten; recombinant; pH 7; Km(Pyridine-4-aldehyde) 0.0014 M, concentration(NADPH) 5e-05 M, kcat 4.9 s^-1
Homo sapiens: carbonyl reductase (NADPH) (EC 1.1.1.184), CBR1 (P16152). Source: Properties and tissue distribution of mouse monomeric carbonyl reductase (PMID 9743262).
  - forward direction; tissue liver; rate law Michaelis-Menten; recombinant; pH 7, 25 °C; Vmax 0.0001567 mol s^-1 g^-1, concentration(NADPH) 7.5e-05 M, Km(Pyridine-4-aldehyde) 0.0012 M
Homo sapiens: alcohol dehydrogenase (NADP+) (EC 1.1.1.2).
  - forward direction; rate law Michaelis-Menten; recombinant; pH 7, 25 °C; kcat 0.7 ± 0.01667 s^-1, concentration(NADPH) 0.0002 M, kcat/Km(Pyridine-4-aldehyde) 333.3 M^-1 s^-1, Km(Pyridine-4-aldehyde) 0.001718 ± 0.000118 M
  - forward direction; rate law Michaelis-Menten; recombinant; pH 7, 25 °C; kcat/Km(Pyridine-4-aldehyde) 8333 M^-1 s^-1, concentration(NADPH) 0.0002 M, Km(Pyridine-4-aldehyde) 0.000794 ± 6.9e-05 M, kcat 6.2 ± 0.3333 s^-1
Mus musculus: With NAD(+) or NADP(+) as acceptor (EC 1.1.1). Source: Mouse liver dihydrodiol dehydrogenases. Identity of the predominant and a minor form with 17 beta-hydroxysteroid dehydrogenase and aldehyde reductase (PMID 3276326).
  - forward direction; tissue liver; pH 6, 25 °C; concentration(NADPH) 8e-05 M, Km(Pyridine-4-aldehyde) 0.00071 M, Vmax 0.001038 mol s^-1 g^-1
Mus musculus: With NAD(+) or NADP(+) as acceptor (EC 1.1.1), Akr1c21 (Q91WR5). Source: Mouse liver dihydrodiol dehydrogenases. Identity of the predominant and a minor form with 17 beta-hydroxysteroid dehydrogenase and aldehyde reductase (PMID 3276326).
  - forward direction; tissue liver; pH 6, 25 °C; Vmax 2.267e-05 mol s^-1 g^-1, concentration(NADPH) 8e-05 M, Km(Pyridine-4-aldehyde) 4e-06 M
Mus musculus: carbonyl reductase (NADPH) (EC 1.1.1.184).
  - forward direction; rate law Michaelis-Menten; pH 7, 25 °C; concentration(NADPH) 0.0001 M, Vmax/Km(Pyridine-4-aldehyde) 0.3 katal M^-1 g^-1, Km(Pyridine-4-aldehyde) 0.00013 M, Vmax 3.967e-05 katal g^-1
Mus musculus: carbonyl reductase (NADPH) (EC 1.1.1.184), Cbr1 (P48758). Source: Properties and tissue distribution of mouse monomeric carbonyl reductase (PMID 9743262).
  - forward direction; tissue cerebellum; rate law Michaelis-Menten; recombinant; pH 7, 25 °C; Km(Pyridine-4-aldehyde) 0.0098 M, concentration(NADPH) 7.5e-05 M, Vmax 0.0003167 mol s^-1 g^-1
Mus musculus: 3alpha-hydroxysteroid dehydrogenase (B-specific) (EC 1.1.1.50). Source: Purification and characterization of NADP+-dependent 3 alpha-hydroxysteroid dehydrogenase from mouse liver cytosol (PMID 3170514).
  - forward direction; tissue liver; rate law Michaelis-Menten; pH 7, 25 °C; Vmax 2.483e-05 mol s^-1 g^-1, Km(Pyridine-4-aldehyde) 0.00061 M, concentration(NADPH) 7.5e-05 M, Vmax/Km(Pyridine-4-aldehyde) 0.04067 katal M^-1 g^-1
Oryctolagus cuniculus: carbonyl reductase (NADPH) (EC 1.1.1.184).
  - forward direction; pH 5, 25 °C; concentration(Pyridine-4-aldehyde) 0 to 0.001 M, concentration(NADPH) 8e-05 M, Km(Pyridine-4-aldehyde) 1.6e-05 M
  - forward direction; pH 5.4, 25 °C; concentration(NADPH) 8e-05 M, concentration(Pyridine-4-aldehyde) 0 to 0.001 M, Km(Pyridine-4-aldehyde) 0.0023 M
  - forward direction; pH 6, 25 °C; concentration(NADPH) 8e-05 M, concentration(Pyridine-4-aldehyde) 0 to 0.001 M, Km(Pyridine-4-aldehyde) 0.0004 M
  - forward direction; pH 5, 25 °C; concentration(Pyridine-4-aldehyde) 0.001 M, concentration(NADPH) 0 to 8e-05 M, Km(NADPH) 5e-06 M
  - forward direction; pH 5.4, 25 °C; Km(NADPH) 8e-06 M, concentration(Pyridine-4-aldehyde) 0.001 M, concentration(NADPH) 0 to 8e-05 M
  - forward direction; pH 6, 25 °C; Km(NADPH) 6e-06 M, concentration(NADPH) 0 to 8e-05 M, concentration(Pyridine-4-aldehyde) 0.001 M
  - forward direction; rate law Uncompetitive inhibition; pH 6, 25 °C; Ki(Phenylpyruvate) 2e-05 M, concentration(NADPH) 8e-05 M, concentration(Phenylpyruvate) 0 to 0.001 M, concentration(Pyridine-4-aldehyde) 0.001 M
  - forward direction; rate law Uncompetitive inhibition; pH 6, 25 °C; concentration(NADPH) 8e-05 M, concentration(Nicotinate) 0 to 0.001 M, Ki(Nicotinate) 0.0014 M, concentration(Pyridine-4-aldehyde) 0.001 M
  - forward direction; rate law Uncompetitive inhibition; pH 6, 25 °C; Ki(Benzoate) 0.0002 M, concentration(NADPH) 8e-05 M, concentration(Benzoate) 0 to 0.001 M, concentration(Pyridine-4-aldehyde) 0.001 M
Oryctolagus cuniculus: aldehyde reductase (EC 1.1.1.21).
  - forward direction; pH 6, 25 °C; concentration(NADPH) 8e-05 M, Km(Pyridine-4-aldehyde) 0.00014 M, concentration(Pyridine-4-aldehyde) 0 to 0.001 M
  - forward direction; pH 6, 25 °C; concentration(Pyridine-4-aldehyde) 0.001 M, concentration(NADPH) 0 to 8e-05 M, Km(NADPH) 6e-06 M
  - forward direction; rate law Noncompetitive inhibition; pH 6, 25 °C; Ki(Citrate) 0.00028 M, concentration(Citrate) 0 to 0.001 M, concentration(Pyridine-4-aldehyde) 0.001 M, concentration(NADPH) 8e-05 M
  - forward direction; rate law Noncompetitive inhibition; pH 6, 25 °C; Ki(Oxaloacetate) 4e-05 M, concentration(NADPH) 8e-05 M, concentration(Oxaloacetate) 0 to 0.001 M, concentration(Pyridine-4-aldehyde) 0.001 M
  - forward direction; rate law Noncompetitive inhibition; pH 6, 25 °C; concentration(Pyridine-4-aldehyde) 0.001 M, Ki(2-Oxoglutarate) 4e-05 M, concentration(2-Oxoglutarate) 0 to 0.001 M, concentration(NADPH) 8e-05 M
  - forward direction; rate law Mixed inhibition; pH 6, 25 °C; concentration(Pyruvate) 0 to 0.001 M, Ki(Pyruvate) 0.00038 M, concentration(Pyridine-4-aldehyde) 0.001 M, concentration(NADPH) 8e-05 M
  - forward direction; rate law Noncompetitive inhibition; pH 6, 25 °C; concentration(NADPH) 8e-05 M, concentration(Pyridine-4-aldehyde) 0.001 M, concentration(Phenylpyruvate) 0 to 0.001 M, Ki(Phenylpyruvate) 0.00028 M
  - forward direction; rate law Noncompetitive inhibition; pH 6, 25 °C; Ki(Homovanillate) 0.00019 M, concentration(Homovanillate) 0 to 0.001 M, concentration(Pyridine-4-aldehyde) 0.001 M, concentration(NADPH) 8e-05 M
  - forward direction; rate law Mixed inhibition; pH 6, 25 °C; concentration(Pyridine-4-aldehyde) 0.001 M, Ki(Nicotinate) 0.0003 M, concentration(NADPH) 8e-05 M, concentration(Nicotinate) 0 to 0.001 M
  - forward direction; rate law Noncompetitive inhibition; pH 6, 25 °C; Ki(Benzoate) 0.00019 M, concentration(Benzoate) 0 to 0.001 M, concentration(NADPH) 8e-05 M, concentration(Pyridine-4-aldehyde) 0.001 M
Schizosaccharomyces pombe: pyridoxine 4-dehydrogenase (EC 1.1.1.65).
  - forward direction; rate law Michaelis-Menten; pH 7.5, 37 °C; Km(Pyridine-4-aldehyde) 0.00113 ± 0.000102 M, kcat 0.02967 s^-1, kcat/Km(Pyridine-4-aldehyde) 26.17 M^-1 s^-1, concentration(NADPH) 0.0002 M
Sus scrofa: alcohol dehydrogenase (NADP+) (EC 1.1.1.2), AKR1A1 (P50578). Source: Triphosphopyridine Nucleotide-linked Aldehyde Reductase (PMID 4402936).
  - forward direction; tissue kidney; pH 7, 25 °C; concentration(NADPH) 0.0002 M, concentration(Pyridine-4-aldehyde) 0.001 M, kcat 19.33 s^-1, Km(Pyridine-4-aldehyde) 0.00069 M

Reaction: H+ + NADPH + Pyridine-4-aldehyde <-> NADP+ + 4-Pyridinemethanol (SABIO-RK)